An enzyme

Reaction:
- Endonucleolytic cleavage to 5'-phosphomonoester

Name of this enzyme: ribonuclease alpha
EC 3.1.26.2
Class: Hydrolases > Acting on ester bonds > Endoribonucleases producing 5'-phosphomonoesters
Also called: 2'-O-methyl RNase

Comment:
- Specific for O-methylated RNA.

History:
- EC 3.1.26.2 created 1978

References:
- Norton J and Roth JS. A ribonuclease specific for 2'-O-methylated ribonucleic acid. J Biol Chem 242:2029-34 (1967) PMID:6022850
